Protein C-Mannosylation and C-Mannosyl Tryptophan in Chemical Biology and Medicine
Protein C-Mannosylation and C-Mannosyl Tryptophan in Chemical Biology and Medicine. Shiho Minakata, et al. Molecules. 2021 Sep;26(17):5258. PMC8433626, F5

Biosynthetic pathway of C-mannosylated proteins in the endoplasmic reticulum (ER). The dolichyl-P-mannose (Dol-P-Man) synthase complex consists of DPM1, 2, and 3. Dol-P-Man is synthesized on the cytosolic face of the ER from Dol-P and GDP-Man, and flips into the ER lumen. The C-mannosyltransferase (i.e., DPY19L1 and DPY19L3) transfers an α-mannose to Trp in the W-x-x-W motif of the target proteins. C-Mannosylation promotes the formation of appropriate disulfide bonds and secretion of the substrate proteins. Man, mannose.

Candidate Homo sapiens genes, from OCR of the figure and alias matching: DPM2, DPM1, DPM3
